Pathway figure: Docosahexaenoic Acid (DHA) and Hepatic Gene Transcription,
Paper: Docosahexaenoic Acid (DHA) and Hepatic Gene Transcription,. Donald B. Jump, et al. Chem Phys Lipids. ;153(1):3-13. PMC2430187, F2
Candidate Homo sapiens genes, from OCR of the figure and alias matching: SLC27A1, SPTA1, NUCB2

Caption: The diagram illustrates the metabolic pathway for n-3 and n-6 PUFA synthesis (solid line/arrows), retroconversion of 22:6,n-3 to 20:5,n-3 (stippled line/arrows) and the release of fatty acids from fatty acyl CoA or complex lipids by the action of fatty acyl thioesterases or lipases (dotted line/arrows), respectively. 18:2,n-6, 20:4,n-6 and 22:6,n-3 are the predominant fatty acid accumulating in tissues as neutral and phospholipids. See text for additional explanation. Δ5D, Δ5-desaturase; Δ6D, Δ6-desaturase; EL2, fatty acid elongase-2; EL5, fatty acid elongase-5; pβ-OX, peroxisomal β-oxidation.
